Organism: Staphylococcus saprophyticus subsp. saprophyticus (strain ATCC 15305 / DSM 20229 / NCIMB 8711 / NCTC 7292 / S-41)

Sub-pathway: D-fructose 6-phosphate from N-acetylneuraminate
Step 3 of 5: N-acetylmannosamine-6-phosphate 2-epimerase, gene nanE (SSP0372), UniProt Q4A094, EC 5.1.3.9
  an N-acyl-D-mannosamine 6-phosphate => an N-acyl-D-glucosamine 6-phosphate [RHEA:23932]
  aldehydo-N-acetyl-D-mannosamine 6-phosphate => N-acetyl-D-glucosamine 6-phosphate [RHEA:25257]
  Function: Epimerase involved in the degradation of sialic acid. Converts N-acetylmannosamine-6-phosphate (ManNAc-6-P) to N-acetylglucosamine-6-phosphate (GlcNAc-6-P).
  Evidence for the pathway: by sequence model
Step 5 of 5: Glucosamine-6-phosphate deaminase, gene nagB (SSP2149), UniProt Q49VB6, EC 3.5.99.6
  alpha-D-glucosamine 6-phosphate + H2O = beta-D-fructose 6-phosphate + NH4(+) [RHEA:12172]
  Function: Catalyzes the reversible isomerization-deamination of glucosamine 6-phosphate (GlcN6P) to form fructose 6-phosphate (Fru6P) and ammonium ion.
  Evidence for the pathway: by sequence model

Pathway: N-acetylneuraminate degradation (amino-sugar metabolism) in Staphylococcus saprophyticus subsp. saprophyticus (strain ATCC 15305 / DSM 20229 / NCIMB 8711 / NCTC 7292 / S-41).
